Causal activity model. Organism: Danio rerio.

1. activity of slc16a2 [PMID 35269606]
   is causally upstream of or within optomotor response [PMID 35269606]

2. activity of slc16a2 [PMID 35269606]
   is causally upstream of or within transmission of nerve impulse [PMID 35269606]

Gene products: slc16a2

Model: Optomotor response enabled by slc16a2 Drer